A biochemical reaction

Equation:
(R)-S-Lactoylglutathione <=> Glutathione + Methylglyoxal

Compounds:
Glutathione (C00051, C10H17N3O6S)
Methylglyoxal (C00546, C3H4O2)
(R)-S-Lactoylglutathione (C03451, C13H21N3O8S)

Substrate-product pairs:
Glutathione / (R)-S-Lactoylglutathione (RC00004)
Methylglyoxal / (R)-S-Lactoylglutathione (RC00740)

Pathways:
Pyruvate metabolism (map00620)
Metabolic pathways (map01100)

This reaction is (R)-S-Lactoylglutathione methylglyoxal-lyase (isomerizing).
KEGG reaction R02530

Enzymes:
lactoylglutathione lyase (EC 4.4.1.5)

Orthologs:
lactoylglutathione lyase (GLO1, gloA, K01759): human GLO1; budding yeast GLO1; Arabidopsis AT1G08110, GLX1, AT1G67280; E. coli gloA

Cross-references:
RHEA: 19072
